Organism: Homo sapiens
Source: CORUM
Cell line: HOB-1 primary osteoblast cells
Purification: anti tag coimmunoprecipitation; chromatin immunoprecipitation assay
Reference: PMID 30585266

Subunits (3):
- CTBP2 (C-terminal binding protein 2): C-terminal-binding protein 2
- EP300 (EP300 lysine acetyltransferase): Histone acetyltransferase p300
- RUNX2 (RUNX family transcription factor 2): Runt-related transcription factor 2

Complex: CTBP2-EP300-RUNX2 complex
NADH levels determine the expression of bone formation and development of related genes through affecting the dissociation or binding of CTBP2 to the EP300-RUNX2 complex.
Functions: regulation of DNA-templated transcription; regulation of ossification
